Amelogenesis Imperfecta
Organism: Homo sapiens
Source: DisGeNet, disease

Members (35):
ACP4, AMBN, AMELX, AMTN, CLDN16, CLDN19, CNNM4, COL17A1, DLX3, ENAM, FAM20A, FAM20C, FAM83H, GPR68, ITGB4, ITGB6, KCNJ1, KLK4, LAMA3, LAMB3, LAMC2, LTBP3, MMP20, ORAI1, PEX1, PEX26, PEX6, ROGDI, SLC24A4, SMARCD2, STIM1, TMEM165, TP63, TUFT1, WDR72